A KEGG ortholog group

## Reactions catalysed
- p-Cumic alcohol + NAD+ <=> 4-Isopropylbenzaldehyde + NADH + H+ (R05232)

## Pathways
- Xylene degradation (map00622)
- Metabolic pathways (map01100)
- Microbial metabolism in diverse environments (map01120)
- Degradation of aromatic compounds (map01220)

## Modules
- Cymene degradation, p-cymene => p-cumate (M00419)

Name of this ortholog: p-cumic alcohol dehydrogenase
KEGG ortholog K10617
Symbol: cymB

## References
- Eaton RW. p-Cymene catabolic pathway in Pseudomonas putida F1: cloning and characterization of DNA encoding conversion of p-cymene to p-cumate. J Bacteriol 179:3171-80 (1997) PMID:9150211
